Most possible acting pathway of p42.3 protein by optimization of Bayes theorem
Optimization and Corroboration of the Regulatory Pathway of p42.3 Protein in the Pathogenesis of Gastric Carcinoma. Yibin Hao, et al. Comput Math Methods Med. 2015;2015:683679. PMC4463992, F3

The most possible acting pathway of p42.3 protein by optimization of Bayes theorem.

Automatic matches of the figure's words to Homo sapiens gene names (unchecked): S100A11, CENPB, S100A2, RHO, VHL
